VTI1B
Organism: Homo sapiens
Identifier: Q9UEU0
Protein name: Vesicle transport through interaction with t-SNAREs homolog 1B

Regulation collected from pathway and interaction resources:
1. TNK2 (Activated CDC42 kinase 1) acts on VTI1B [HPRD, PhosphoPoint, SPIKE; PMID 16169070]
2. Binding partners, no direction known: CFTR [InnateDB, IntAct; PMID 18570918, 35156780]; CLINT1 [HINT, IntAct; PMID 18033301, 29997244, 33961781]; GOLGB1 [HPRD, SPIKE; PMID 16169070]; LDLRAD1 [HuRI, IntAct; PMID 25416956, 31515488, 32296183]; NSF [HINT, SPIKE; PMID 20562859, 35271311]; STX4 [HuRI, IntAct; PMID 25416956, 32296183]; STX7 [BioGRID, HINT, HPRD; PMID 12114520, 33961781, 35271311, 12175335]; STX8 [HINT, HPRD, HuRI, IntAct, SPIKE; PMID 33961781, 35271311, 10683148, 11101518, 16189514, 21516116, 31515488, 32296183]; TRIM59 [HuRI, IntAct; PMID 25416956, 31515488, 32296183]

Intercellular roles and location: ecm, intracellular, transmembrane, transmembrane predicted